# C20819 <=> 8-Dehydroxythienamycin
KEGG reaction R10743

[Equation]
C20819 <=> 8-Dehydroxythienamycin

[Compounds]
- 8-Dehydroxythienamycin (C17368, C11H16N2O3S)
- C20819 (C20819, C11H18N2O3S)

[Comment]
- unclear reaction
